a beta-D-galactosyl-(1<->1')-N-acylsphing-4-enine + cholesterol = cholesteryl 3-beta-D-galactoside + an N-acylsphing-4-enine
Rhea reaction RHEA:70235

Left side:
- a beta-D-galactosyl-(1<->1')-N-acylsphing-4-enine [N-acyl-β-D-galactosylsphingosine]: CHEBI:18390; formula C25H46NO8R, charge 0; SMILES *C(=O)N[C@@H](CO[C@@H]1O[C@H](CO)[C@H](O)[C@H](O)[C@H]1O)[C@H](O)/C=C/CCCCCCCCCCCCC
- cholesterol: CHEBI:16113; formula C27H46O, charge 0; SMILES CC(C)CCC[C@@H](C)[C@H]1CC[C@H]2[C@@H]3CC=C4C[C@@H](O)CC[C@]4(C)[C@H]3CC[C@]12C
Right side:
- cholesteryl 3-beta-D-galactoside [cholesteryl β-D-galactoside]: CHEBI:189066; formula C33H56O6, charge 0; SMILES CC(C)CCC[C@@H](C)[C@H]1CC[C@H]2[C@@H]3CC=C4C[C@@H](O[C@@H]5O[C@H](CO)[C@H](O)[C@H](O)[C@H]5O)CC[C@]4(C)[C@H]3CC[C@]12C
- an N-acylsphing-4-enine [N-acylsphingosine]: CHEBI:52639; formula C19H36NO3R, charge 0; SMILES [1*]C(=O)N[C@@H](CO)[C@H](O)/C=C/CCCCCCCCCCCCC
Reaction SMILES (left to right): *C(=O)N[C@@H](CO[C@@H]1O[C@H](CO)[C@H](O)[C@H](O)[C@H]1O)[C@H](O)/C=C/CCCCCCCCCCCCC.[H][C@@]12C/C=C3/C[C@@H](O)CC[C@]3(C)[C@@]1([H])CC[C@@]1(C)[C@@]2([H])CC[C@]1([H])[C@H](C)CCCC(C)C>>[H][C@@]12CC=C3C[C@@H](O[C@@H]4O[C@H](CO)[C@H](O)[C@H](O)[C@H]4O)CC[C@]3(C)[C@@]1([H])CC[C@@]1(C)[C@@]2([H])CC[C@]1([H])[C@H](C)CCCC(C)C.[1*]C(=O)N[C@@H](CO)[C@H](O)/C=C/CCCCCCCCCCCCC
Status: approved, chemically balanced.
General form of 1 reaction(s):
- 1-(beta-D-galactosyl)-N-dodecanoylsphing-4-enine + cholesterol = cholesteryl 3-beta-D-galactoside + N-dodecanoylsphing-4-enine (RHEA:70255)

Enzymes curated in Swiss-Prot (9 proteins, 7 organisms):
- Homo sapiens (Human): GBA1, Lysosomal acid glucosylceramidase (P04062; physiological direction left-to-right and right-to-left; experimental; PMID:32144204); GBA2, Non-lysosomal glucosylceramidase (Q9HCG7; physiological direction left-to-right and right-to-left; experimental; PMID:32144204)
- Bos taurus (Bovine): GBA1, Lysosomal acid glucosylceramidase (Q2KHZ8; physiological direction left-to-right and right-to-left; by similarity)
- Mus musculus (Mouse): Gba1, Lysosomal acid glucosylceramidase (P17439; physiological direction left-to-right and right-to-left; by similarity); Gba2, Non-lysosomal glucosylceramidase (Q69ZF3; physiological direction left-to-right and right-to-left; curator inference; PMID:32144204)
- Pan troglodytes (Chimpanzee): GBA1, Lysosomal acid glucosylceramidase (Q9BDT0; physiological direction left-to-right and right-to-left; by similarity)
- Pongo abelii (Sumatran orangutan) (Pongo pygmaeus abelii): GBA1, Lysosomal acid glucosylceramidase (Q5R8E3; physiological direction left-to-right and right-to-left; by similarity)
- Rattus norvegicus (Rat): Gba2, Non-lysosomal glucosylceramidase (Q5M868; physiological direction left-to-right and right-to-left; by similarity)
- Sus scrofa (Pig): GBA1, Lysosomal acid glucosylceramidase (Q70KH2; physiological direction left-to-right and right-to-left; by similarity)

Literature: PMID:32144204
